Data on one enzyme class from the literature (BRENDA)
Reaction: 2'-deamino-2'-hydroxyneamine + 2-oxoglutarate = 2'-deamino-2'-hydroxy-6'-dehydroparomamine + L-glutamate
Substrates and products in Streptomyces kanamyceticus: 2'-deamino-2'-hydroxyparomamine + L-glutamate -> 2'-deamino-2'-hydroxyneamine + 2-oxoglutarate [Park 2011]
Cloning in Streptomyces kanamyceticus: expressed in Streptomyces venezuelae strain PAR [Park 2011]

Enzyme: EC 2.6.1.94: 2'-deamino-2'-hydroxyneamine transaminase.
Class: Transferases > Transferring nitrogenous groups > Transaminases
Synonyms: 6'-oxoparomamine aminotransferase, kacL
MetaCyc pathways: kanamycin biosynthesis
Protein in Streptomyces kanamyceticus: studied in [Park 2011]
Names used in Streptomyces kanamyceticus: 6'-oxoparomamine aminotransferase [Park 2011]; kacL [Park 2011]

References:
[Park 2011] Park, J.; Park, S.; Nepal, K.; Han, A.; Ban, Y.; Yoo, Y.; Kim, E.; Kim, E.; Kim, D.; Sohng, J.; Yoon, Y. Discovery of parallel pathways of kanamycin biosynthesis allows antibiotic manipulation (2011), Nat. Chem. Biol., 7, 843-852.